# 4-Chlorobenzoate <=> 4-Chlorobenzaldehyde + H2O
KEGG reaction R05252

Equation
4-Chlorobenzoate <=> 4-Chlorobenzaldehyde + H2O

Compounds
  H2O (C00001, H2O)
  4-Chlorobenzoate (C02370, C7H5ClO2)
  4-Chlorobenzaldehyde (C06648, C7H5ClO)

Substrate-product pairs
  4-Chlorobenzoate / 4-Chlorobenzaldehyde (RC00075)

Enzymes
  (EC 1.2.-.-)

Comment
  4-chlorobenzaldehyde oxidase
